MNXR148036: Renilla-luciferin:oxygen 2-oxidoreductase (decarboxylating)

Reaction: excited coelenteramide h + CO2 + hn = coelenterazine h + O2
Not balanced or not checked.
Compounds:
- excited coelenteramide h (MNXM1107229; chebi:17959), C25H21N3O2, charge 0, SMILES O=C(CC1=CC=CC=C1)NC1=NC=C(C2=CC=C(O)C=C2)N=C1CC1=CC=CC=C1
- CO2 (MNXM13; chebi:16526), CO2, charge 0, SMILES O=C=O
- hn (MNXM162292; keggC:C00205)
- coelenterazine h (MNXM2155; chebi:16531), C26H21N3O2, charge 0, SMILES O=C1C(CC2=CC=CC=C2)=NC2=C(CC3=CC=CC=C3)NC(C3=CC=C(O)C=C3)=CN12
- O2 (MNXM735438; chebi:15379), O2, charge 0, SMILES O=O
EC numbers: 1.13.12.5 (Renilla-type luciferase)

The same reaction in each source database:
- ModelSEED rxn06321 (Renilla-luciferin:oxygen 2-oxidoreductase (decarboxylating); R03137; Renilla-luciferin 2-monooxygenase; Renilla-type luciferase; aequorin; luciferase (Renilla luciferin)): O2 + Renilla luciferin = CO2 + Oxidized Renilla luciferin + hn
